Pathway figure: Mitochondrial dysfunction in the pathogenesis of SCA3
Paper: Oxidative Stress in Spinocerebellar Ataxia Type 3 and Its Attenuation by Herbal Remedies in Traditional Chinese Medicine: A Systematic Review. Nur Shahirah Mohd Hisam, et al. Antioxidants (Basel). 2024 Mar;13(3). PMC10968558, F2
Text mining of the figure suggests these Homo sapiens genes: ATXN3, BCL2, VDAC1, BAX, CYCS

Caption: Mitochondrial dysfunction in the pathogenesis of SCA3. A: ATXN3 protein is necessary for the regulation of transcription, proteasome-, and autophagy-mediated protein degradation pathways, the removal of ubiquitin from parkin, DNA damage repair, and cytoskeletal dynamics. It functions as a deubiquitinating enzyme in the regulation of parkin prior to the degradation of impaired mitochondrial proteins. B: Full-length mATXN3 protein decreases the mtDNA number, disrupts the assembly of complex II, reduces the BCL2 protein, and prolongs mPTP opening, leading to mitochondrial dysfunction and mitochondrial-mediated cell death. C: Truncated mATXN3 protein enhances mitochondrial fission and decreases the mitochondrial fusion and MMP, leading to mitochondrial dysfunction, an accumulation of ROS, and eventually, apoptosis
